# [Heparan sulfate]-N-sulfoglucosamine
KEGG compound C17142

[Reactions]
3'-Phosphoadenylyl sulfate + [Heparan sulfate]-glucosamine <=> Adenosine 3',5'-bisphosphate + [Heparan sulfate]-N-sulfoglucosamine (R02122, EC 2.8.2.8)
